PPG1, putative serine/threonine-protein kinase PPG1 (Saccharomyces cerevisiae S288c)

Lipid-related gene in the LIPID MAPS Proteome Database (LMP007215). Gene ID 855766. UniProt P32838.

Synonyms: -
EC Number: 3.1.3.16;
Catalytic Activity: [a protein]-serine/threonine phosphate + H(2)O = [a protein]-serine/threonine + phosphate.
Cofactor: Name=Mn(2+); Xref=ChEBI:CHEBI:29035; Evidence={ECO:0000250}; Note=Binds 2 manganese ions per subunit. {ECO:0000250};
Cofactor: Name=Mn(2+); Xref=ChEBI:CHEBI:29035; Evidence= ; Note=Binds 2 manganese ions per subunit. ;
Function: Involved in glycogen accumulation.
Ptm: Reversibly methyl esterified on Leu-368 by leucine carboxyl methyltransferase 1 (PPM1) and protein phosphatase methylesterase 1 (PPE1). Carboxyl methylation influences the affinity of the catalytic subunit for the different regulatory subunits, thereby modulating the PP2A holoenzyme's substrate specificity, enzyme activity and cellular localization.
Similarity: Belongs to the PPP phosphatase family. PP-2A subfamily
Similarity: Belongs to the PPP phosphatase family. PP-2A subfamily. {ECO:0000305}.
Subunit: Inactivated in a complex with phosphatase methylesterase PPE1 (PP2Ai). Interacts with phosphatase 2A activator RRD1, which can reactivate PP2Ai by dissociating the catalytic subunit from the complex. Interacts with TAP42. {ECO:0000269 PubMed:14551259, ECO:0000269 PubMed:15447631}.
GO function: metal ion binding (IEA); protein serine/threonine phosphatase activity (ISS)
GO process: glycogen metabolic process (IMP); protein dephosphorylation (ISS)
Domains: Calcineurin-like phosphoesterase domain, apaH type; Metallo-dependent phosphatase-like; Serine/threonine-specific protein phosphatase/bis(5-nucleosyl)-tetraphosphatase